Heterotrimeric G protein complex (GNAI1, GNB3, GNG3)
Homo sapiens, CORUM

Synonyms: GNAI1-GNB3-GNG3 complex; G protein alpha-beta-gamma trimer; G-protein alphai1-beta3-gamma3 complex
Functions: heterotrimeric G-protein complex; signal transduction; regulation of G protein-coupled receptor signaling pathway
Cell line: Sf9 cells
Purification: coimmunoprecipitation
Reference: PMID 25733868

Subunits (3):
- GNAI1 (G protein subunit alpha i1): Guanine nucleotide-binding protein G(i) subunit alpha-1
- GNG3 (G protein subunit gamma 3): Guanine nucleotide-binding protein G(I)/G(S)/G(O) subunit gamma-3
- GNB3 (G protein subunit beta 3): Guanine nucleotide-binding protein G(I)/G(S)/G(T) subunit beta-3
